MNXR200792: reaction in the MetaNetX namespace

Reaction: H(+) + 4-{[(2S,5S)-5-[(4-hydroxyphenyl)methyl]-2,5-dihydropyrazin-2-yl]methyl}phenol + 2 H2O = 2 L-tyrosinal
Mass and charge balanced.

The same reaction in each source database:
- Rhea 62924: 2 L-tyrosinal = 4-{[(2S,5S)-5-[(4-hydroxyphenyl)methyl]-2,5-dihydropyrazin-2-yl]methyl}phenol + 2 H2O + H(+)
